Organism: Mus musculus

Ligands in cell-cell communication lists:
Gcg (Pro-glucagon): listed by Baccin 2020, Cain 2020, CellChatDB v2, CellTalkDB, ConnectomeDB2025, NicheNet v1, OmniPath ligrecextra, Skelly 2018, Yuzwa 2016; GCG signalling; secreted signaling; KEGG: mmu04080; inferred from the human pair; stimulation; secreted ligand; curators' verdict: not expressed; PMID 21950636, 11116211, 15528268, 7937318, 8404634, 19861722, 29877701, 32690941, 34145245, 26308095, 18248821, 33027691
Gnas (Protein ALEX): listed by Cain 2020, LIANA mouse consensus, OmniPath ligrecextra, Skelly 2018; PMID 38346960, 26272612, 32724086, 34145245, 34547628, 29466332, 34937906, 33177239, 31915381, 35013280, 35217653, 32196115, 34260945, 33027691, 32690941, 33957078
Calm1 (Calmodulin-1): listed by Cain 2020, NicheNet v1, OmniPath ligrecextra; predicted; PMID 32196115, 15670850
Adcyap1 (Pituitary adenylate cyclase-activating polypeptide): listed by NicheNet v1; predicted
Adm (Pro-adrenomedullin): listed by NicheNet v1; predicted
Adm2 (Protein ADM2): listed by NicheNet v1; predicted
Avp (Vasopressin-neurophysin 2-copeptin): listed by NicheNet v1; predicted
Calca (Calcitonin gene-related peptide 1): listed by NicheNet v1; predicted
Calcb (Calcitonin gene-related peptide 2): listed by NicheNet v1; predicted
Cga (Glycoprotein hormones alpha chain): listed by NicheNet v1; predicted
Crh (Corticotropin-releasing hormone): listed by NicheNet v1; predicted
Dihydrotestosterone: listed by MEBOCOST; metabolite receptor; PMID 31669915
Ehmt1 (Histone-lysine N-methyltransferase EHMT1): listed by Yuzwa 2016
Fshb (Follitropin subunit beta): listed by NicheNet v1; predicted
Ghrh (Somatoliberin): listed by NicheNet v1; predicted
Gip (Gastric inhibitory polypeptide): listed by NicheNet v1; predicted
Iapp (Islet amyloid polypeptide): listed by NicheNet v1; predicted
Insl3 (Insulin-like 3): listed by NicheNet v1; predicted
Lhb (Lutropin subunit beta): listed by NicheNet v1; predicted
Nps (Neuropeptide S): listed by NicheNet v1; predicted
Pomc (Pro-opiomelanocortin): listed by NicheNet v1; predicted
Pth (Parathyroid hormone): listed by NicheNet v1; predicted
Pth2 (Tuberoinfundibular peptide of 39 residues): listed by NicheNet v1; predicted
Pthlh (Parathyroid hormone-related protein): listed by NicheNet v1; predicted
Rln1 (Prorelaxin 1): listed by NicheNet v1; predicted
Rln3 (Relaxin-3): listed by NicheNet v1; predicted
Sct (Secretin): listed by NicheNet v1; predicted
Tshb (Thyrotropin subunit beta): listed by NicheNet v1; predicted
Vip (VIP peptides): listed by NicheNet v1; predicted

Receptor: Glp1r
Protein name: Glucagon-like peptide 1 receptor